MNXR159814: reaction in the MetaNetX namespace

Reaction: (3R)-3-hydroxyoctanoyl-[acp] (MNXM1093089) + NADP(+) (MNXM5) = 3-oxo-octanoyl-[acp] (MNXM1093496) + NADPH (MNXM738702)
Not balanced or not checked.
Compounds:
- (3R)-3-hydroxyoctanoyl-[acp] (MNXM1093089; biggM:h3octacp)
- NADP(+) (MNXM5; chebi:58349), C21H25N7O17P3, charge -3, SMILES NC(=O)C1=CC=C[N+]([C@@H]2O[C@H](COP(=O)([O-])OP(=O)([O-])OC[C@H]3O[C@@H](N4C=NC5=C4N=CN=C5N)[C@H](OP(=O)([O-])[O-])[C@@H]3O)[C@@H](O)[C@H]2O)=C1
- 3-oxo-octanoyl-[acp] (MNXM1093496; biggM:ox3xooctacp)
- NADPH (MNXM738702; chebi:57783), C21H26N7O17P3, charge -4, SMILES NC(=O)C1=CN([C@@H]2O[C@H](COP(=O)([O-])OP(=O)([O-])OC[C@H]3O[C@@H](N4C=NC5=C4N=CN=C5N)[C@H](OP(=O)([O-])[O-])[C@@H]3O)[C@@H](O)[C@H]2O)C=CC1

The same reaction in each source database:
- BiGG O3H3R1: Nicotinamide adenine dinucleotide phosphate + (3R)-3-hydroxyoctanoyl-[acp] = H+ + Nicotinamide adenine dinucleotide phosphate - reduced + 3-oxo-octanoyl-[acp]
